HBP1 (HMG-box transcription factor 1)
Signalling relations curated in SPIKE. Organism: Homo sapiens.

- Downstream: HBP1 inhibits (-) MYC by physical interaction [Escamilla-Powers 2010, PMID 20008325]
- Interacts with: MYC (Y2H) [PMID 20008325]; RTL8C (Y2H) [PMID 16713569]; EFEMP2 (Y2H) [PMID 16713569]; EWSR1 (IP) [PMID 16713569]; SMAD1 (IP) [PMID 15231748, 16713569]; KIFBP (IP) [PMID 16713569]; SERPINI2 (Y2H) [PMID 16713569]; GKAP1 (Y2H) [PMID 16713569]; ADRM1 (Y2H) [PMID 16713569]; ZG16 (Y2H) [PMID 16713569]